Candidate Homo sapiens genes, from OCR of the figure and alias matching: DLD, DBT, IVD, MCCC1, AUH, HMGCL, ACADS, ACAD8, HIBCH, HADH, HSD17B10

Caption: Metabolic reconstruction of the leucine, valine and isoleucine metabolism. Each box represents a gene coding for a protein in the pathway, where the blue boxes represent genes found in C. rogercresseyi genome and the red boxes genes found just in Dokdonia sp. Genome.
Paper: Proximity ligation strategy for the genomic reconstruction of microbial communities associated with the ectoparasite Caligus rogercresseyi. Diego Valenzuela-Miranda, et al. Sci Rep. 2022;12:783. PMC8764032, F4
Pathway figure: Proximity ligation strategy for the genomic reconstruction of microbial communities associated with the ectoparasite Caligus rogercresseyi
